Relations of Homo sapiens KRTAP22-2 in Comparative Toxicogenomics Database, through Pathway Commons

KRTAP22-2 is affected by benzo[a]pyrene [PMID 27901495].